MNXR130919: chymase

Reaction: angiotensin I (MNXM10710) + H2O (WATER) = His-Leu-Val-IIe-His (MNXM167917) + angiotensin II (MNXM3036)
Not balanced or not checked.
Compounds:
- angiotensin I (MNXM10710; chebi:147350), C62H89N17O14, charge 0, SMILES CC[C@H](C)[C@H](NC(=O)[C@H](CC1=CC=C(O)C=C1)NC(=O)[C@@H](NC(=O)[C@H](CCCNC(N)=[NH2+])NC(=O)[C@@H]([NH3+])CC(=O)[O-])C(C)C)C(=O)N[C@@H](CC1=CN=CN1)C(=O)N1CCC[C@H]1C(=O)N[C@@H](CC1=CC=CC=C1)C(=O)N[C@@H](CC1=CNC=N1)C(=O)N[C@@H](CC(C)C)C(=O)[O-]
- H2O (WATER; mnx:WATER), H2O, charge 0, SMILES [H]O[H]
- His-Leu-Val-IIe-His (MNXM167917; sabiorkM:27188)
- angiotensin II (MNXM3036; chebi:58506), C50H71N13O12, charge 0, SMILES CC[C@H](C)[C@H](NC(=O)[C@H](CC1=CC=C(O)C=C1)NC(=O)[C@@H](NC(=O)[C@H](CCCNC(N)=[NH2+])NC(=O)[C@@H]([NH3+])CC(=O)[O-])C(C)C)C(=O)N[C@@H](CC1=CN=CN1)C(=O)N1CCC[C@H]1C(=O)N[C@@H](CC1=CC=CC=C1)C(=O)[O-]
EC numbers: 3.4.21.39 (chymase)

The same reaction in each source database:
- SABIO-RK 11924: H2O + Angiotensin I = Angiotensin II + His-Leu-Val-IIe-His
